Targeted molecular and biological pathways’ interaction map analysis performed on the genes from the red module
Analysis of the Neuroproteome Associated With Cell Therapy After Intranigral Grafting in a Mouse Model of Parkinson Disease. Hassan Dakik, et al. Front Neurosci. 2021;15:621121. PMC7991918, F7

Targeted molecular and biological pathways’ interaction map analysis performed on the genes from the red module. Using Pathway Studio 10.0, altered differential proteins relevant to transplantation in mouse brain were analyzed. Direct interactions algorithm was used to generate and map the targeted network of biological processes and interactions among altered proteins in: (A) The dopaminergic system. (B) Neurogenesis, axonogenesis, neurotransmission, and neuron development. (C) Neuroprotection, nerve cell differentiation, and regeneration. Each of the proteins is displayed within a subcellular compartment or organelle. The shape of each given protein is indicative of its functional class as shown in the legend. Included in the legend is the definition of the lines connecting two proteins.

Automatic matches of the figure's words to Homo sapiens gene names (unchecked): YWHAE, PRNP, KCNAB2, FKBP1A, TUBB3, SNAP25, DCTN2, DNM1, CUL3, EHD1, ALDOA, RAP2A, PTPN1, HGS, CNDP2, ACTR2, NEBL, VAPA, CALR, PFN2, SNX1, PPAT
